Organisms with evidence: Acer pseudoplatanus, Arabidopsis thaliana col, Homo sapiens, Sus scrofa
Source: MetaCyc

Reaction steps:
1. L-fucopyranose + ATP => β-L-fucose 1-phosphate + ADP + H+ (EC 2.7.1.52)
   enzyme: L-fucokinase, gene not recorded
2. β-L-fucose 1-phosphate + GTP + H+ => GDP-β-L-fucose + diphosphate (EC 2.7.7.30)
   enzyme: GDP-L-fucose pyrophosphorylase, gene not recorded; cofactors: Mg2+

Pathway name: GDP-L-fucose biosynthesis II (from L-fucose)

Identifier: PWY-6
Synonyms: GDP-L-fucose biosynthesis (salvage pathway)
Pathway class: GDP-sugar Biosynthesis
Expected taxonomic range: Eukaryota
References: PMID 646802, 5704313

Summary:
General Background

L-Fucose is an important monosaccharide found in a diverse array of organisms. It is a carbohydrate component of bacterial lipopolysaccharides, mammalian and plant glycoproteins (such as the human antigenic glycoproteins or glycolipids of erythrocyte membranes) and various plant cell wall polysaccharides. It is found in xyloglucans and rhamnogalacturonans I and II. Fucosylation is performed by fucosyltransferases which require the activated form GDP-L-fucose (GDP-Fuc) as the donor substrate.

The formation of UDP-Fuc occurs via two routes: a) a salvage pathway leading to the formation of UDP-Fuc from free L-fucose (this pathway), and b) a de novo synthesis route from GDP-D-mannose ( GDP-L-fucose biosynthesis I (from GDP-D-mannose)).

In plants, biosynthesis of GDP-L-fucose is thought to occur mainly through de novo synthesis. The primary role of the sugar salvage pathways is presumed to be in the recycling of sugars derived from the turnover of macromolecules such as polysaccharides, galactolipids and proteoglycans, which have sugar components. Although the presence of GDP-L-fucose pyrophosphorylase activity in sycamore cell cultures and corn roots has been suggested [PMID 5704313, 646802] no enzyme of this pathway have yet been described in plants.
